DHRS4, dehydrogenase/reductase (SDR family) member 4 (Homo sapiens)

Lipid-related gene in the LIPID MAPS Proteome Database (LMP003412). Gene ID 10901. UniProt Q9BTZ2.

Synonyms: CR; NRDR; PHCR; PSCD; SCAD-SRL; SDR-SRL; SDR25C1; SDR25C2
Alternate names: dehydrogenase/reductase SDR family member 4; peroxisomal short-chain alcohol dehydrogenase; NADPH-dependent retinol dehydrogenase/reductase; short-chain dehydrogenase/reductase family member 4; dehydrogenase/reductase (SDR family) member 4 like 2A; short chain dehydrogenase/reductase family 25C, member 1; short chain dehydrogenase/reductase family 25C, member 2; NADPH-dependent carbonyl reductase/NADP-retinol dehydrogenase
Map Location: 14q11.2
EC Number: 1.1.1.184
Catalytic Activity: R-CHOH-R' + NADP(+) = R-CO-R' + NADPH.
Function: Reduces all-trans-retinal and 9-cis retinal. Can also catalyze the oxidation of all-trans-retinol with NADP as co- factor, but with much lower efficiency. Reduces alkyl phenyl ketones and alpha-dicarbonyl compounds with aromatic rings, such as pyrimidine-4-aldehyde, 3-benzoylpyridine, 4-benzoylpyridine, menadione and 4-hexanoylpyridine. Has no activity towards aliphatic aldehydes and ketones (By similarity).
Similarity: Belongs to the short-chain dehydrogenases/reductases (SDR) family.
Subcellular Location: Isoform 7: Nucleus .
Subcellular Location: Peroxisome . Note=Isoform 1 is peroxisomal, while isoform 4 is not.
Subunit: Homotetramer.
Tissue Specificity: Isoform 1 is predominantly expressed in normal cervix (at protein level). Isoform 4 is expressed in some neoplastic cervical tissues, but not in normal cervix (at protein level). Isoform 5 and isoform 6 are expressed in a few neoplastic cervical tissues.
KEGG pathways: Metabolic pathways; Peroxisome; Retinol metabolism
GO function: 3-keto sterol reductase activity (IDA); alcohol dehydrogenase [NAD(P)+] activity (IDA); carbonyl reductase (NADPH) activity (IDA); oxidoreductase activity, acting on NAD(P)H, quinone or similar compound as acceptor (IDA); receptor binding (IPI)
GO process: alcohol metabolic process (IDA); cellular ketone metabolic process (IDA); oxidation-reduction process (IDA); protein tetramerization (IDA); steroid metabolic process (IDA)
GO component: extracellular vesicular exosome (IDA); intracellular membrane-bounded organelle (IDA); mitochondrion (ISS); nuclear membrane (IDA); nucleus (IDA); peroxisomal membrane (IDA); peroxisome (IDA)
Domains: Dehydrogenase/reductase SDR member 4-like; Glucose/ribitol dehydrogenase; NAD(P)-binding domain; Short-chain dehydrogenase/reductase SDR; Short-chain dehydrogenase/reductase, conserved site